Disease: Cranio-lenticulo-sutural dysplasia
KEGG disease H01105
Also called: Boyadjiev-Jabs syndrome
Category: Congenital malformation

Cranio-lenticulo-sutural dysplasia (CLSD) is a rare autosomal recessive syndrome characterized by late-closing fontanels, sutural cataracts, facial dysmorphisms, and skeletal defects. CLSD is caused by a SEC23A mutation leading to abnormal endoplasmic-reticulum-to-Golgi trafficking.

Genes:
* SEC23A (SEC23 homolog A, COPII component)

Pathways:
* Protein processing in endoplasmic reticulum (hsa04141)

Classification:
* Human diseases in ICD-11 classification > 20 Developmental anomalies > Structural developmental anomalies primarily affecting one body system > Structural developmental anomalies of the skeleton > LB70  Structural developmental anomalies of cranium

Cross-references:
* ICD-11: LB70.Y
* MeSH: C564332
* OMIM: 607812

References:
* Boyadjiev SA et al. Cranio-lenticulo-sutural dysplasia associated with defects in collagen secretion. Clin Genet 80:169-76 (2011) doi:10.1111/j.1399-0004.2010.01550.x
* Boyadjiev SA et al. Cranio-lenticulo-sutural dysplasia is caused by a SEC23A mutation leading to abnormal endoplasmic-reticulum-to-Golgi trafficking. Nat Genet 38:1192-7 (2006) doi:10.1038/ng1876
